Glutathione metabolism: reactions of human microbiome metabolites

Source: MiMeDB, the Microbial Metabolites Database

Reactions (main precursor => main product)
Cysteinylglycine => L-Cysteine; enzyme: alanyl (membrane) aminopeptidase; type: alanyl aminopeptidase (cys-gly) (e); source KEGG; VMH
gamma-Glutamylalanine => Pyroglutamic acid; enzyme: gamma-glutamylcyclotransferase; source VMH